# S-adenosyl-L-methionine:tRNA adenine N1-methyltransferase
KEGG reaction R00596
Also called: S-adenosyl-L-methionine:tRNA (adenine-N1-)-methyltransferase

Equation:
S-Adenosyl-L-methionine + tRNA adenine <=> S-Adenosyl-L-homocysteine + tRNA containing N1-methyladenine

Compounds:
- S-Adenosyl-L-methionine (C00019, C15H22N6O5S)
- S-Adenosyl-L-homocysteine (C00021, C14H20N6O5S)
- tRNA containing N1-methyladenine (C04156, C11H16N5O7P(C5H8O6PR)n(C5H8O6PR)n)
- tRNA adenine (C17324, C10H14N5O7P(C5H8O6PR)n(C5H8O6PR)n)

Substrate-product pairs:
- S-Adenosyl-L-methionine / S-Adenosyl-L-homocysteine (RC00003)
- tRNA containing N1-methyladenine / tRNA adenine (RC00333)
